# 1-Deoxy-11beta-hydroxypentalenate
KEGG compound C20403

Properties:
Formula: C15H22O3
Exact mass: 250.1569
Mol weight: 250.33

Reactions:
1-Deoxy-11beta-hydroxypentalenate + NAD+ <=> 1-Deoxy-11-oxopentalenate + NADH + H+ (R10156, EC 1.1.1.340)
1-Deoxypentalenate + 2-Oxoglutarate + Oxygen <=> 1-Deoxy-11beta-hydroxypentalenate + Succinate + CO2 (R10157, EC 1.14.11.35)

Pathways:
Biosynthesis of various antibiotics (map00998)
Metabolic pathways (map01100)
Biosynthesis of secondary metabolites (map01110)

Modules:
Pentalenolactone biosynthesis, farnesyl-PP => pentalenolactone (M00819)

Classification:
Lipids > PR  Prenol lipids > PR01 Isoprenoids > PR0103 C15 isoprenoids (sesquiterpenes) > PR010374 Pentalenane sesquiterpenoids

Cross-references:
PubChem: 163312140
LIPIDMAPS: LMPR0103890002
